Pathway figure: Primary hypoxia-inducible factor (HIF) intracellular distribution and key points of action in (A) Normoxia and (B) Hypoxia
Paper: Hypoxia-Inducible Factor and Its Role in the Management of Anemia in Chronic Kidney Disease. Joshua M. Kaplan, et al. Int J Mol Sci. 2018 Feb;19(2):389. PMC5855611, F1
Automatic matches of the figure's words to Homo sapiens gene names (unchecked): EPAS1, EGLN3, HIF1A, EGLN2, EGLN1, SETD2

Caption: Primary hypoxia-inducible factor (HIF) intracellular distribution and key points of action in (A) Normoxia and (B) Hypoxia. Green arrows and text represent pathways of degradation of HIF. Red arrows and text represent effect of HIF-PHI, while blue arrows and text represent effect of hypoxia. T-bar represents inhibition of a pathway. Expression: HIF-1α: ubiquitous tissue expression; HIF-2α: brain, heart, lung, kidney, liver, pancreas, and intestine; HIF-3α: heart, lung, and kidney. Specificity: PHD2 and FIH, HIF-1α; PHD1 and PHD3, HIF-2α. * Effect of HIF-PHI on FIH unclear. Dotted lines represent translocation to nucleus. † PHD2 and PHD3 upregulated by hypoxia as part of a counter-regulatory mechanism. ‡ In certain situations, HIF-1α controls the early response to hypoxia. FIH: factor inhibiting HIF; HIF-PHI: hypoxia inducible factor-prolyl hydroxylase inhibitor; nd: not detectable; PHD: prolyl-hydroxylase domain.
